CAV1, caveolin 1, caveolae protein, 22kDa (Homo sapiens)

Lipid-related gene in the LIPID MAPS Proteome Database (LMP003385). Gene ID 857. UniProt Q59E85, Q7Z4F3.

Synonyms: BSCL3; CGL3; LCCNS; MSTP085; PPH3; VIP21
Map Location: 7q31.1
Summary: The scaffolding protein encoded by this gene is the main component of the caveolae plasma membranes found in most cell types. The protein links integrin subunits to the tyrosine kinase FYN, an initiating step in coupling integrins to the Ras-ERK pathway and promoting cell cycle progression. The gene is a tumor suppressor gene candidate and a negative regulator of the Ras-p42/44 mitogen-activated kinase cascade. Caveolin 1 and caveolin 2 are located next to each other on chromosome 7 and express colocalizing proteins that form a stable hetero-oligomeric complex. Mutations in this gene have been associated with Berardinelli-Seip congenital lipodystrophy. Alternatively spliced transcripts encode alpha and beta isoforms of caveolin 1.[provided by RefSeq, Mar 2010]
Disease: Congenital generalized lipodystrophy 3 (CGL3) [MIM
Disease: Partial lipodystrophy, congenital cataracts, and neurodegeneration syndrome (LCCNS) [MIM
Disease: Pulmonary hypertension, primary, 3 (PPH3) [MIM
Function: May act as a scaffolding protein within caveolar membranes. Interacts directly with G-protein alpha subunits and can functionally regulate their activity (By similarity). Involved in the costimulatory signal essential for T-cell receptor (TCR)- mediated T-cell activation. Its binding to DPP4 induces T-cell proliferation and NF-kappa-B activation in a T-cell receptor/CD3- dependent manner. Recruits CTNNB1 to caveolar membranes and may regulate CTNNB1-mediated signaling through the Wnt pathway. {ECO
Ptm: Phosphorylated at Tyr-14 by ABL1 in response to oxidative stress. {ECO
Ptm: The initiator methionine for isoform 2 is removed during or just after translation. The new N-terminal amino acid is then N- acetylated. {ECO
Similarity: Belongs to the caveolin family.
Subcellular Location: Golgi apparatus membrane; Peripheral membrane protein. Cell membrane; Peripheral membrane protein. Membrane, caveola; Peripheral membrane protein. Membrane raft. Note=Colocalized with DPP4 in membrane rafts. Potential hairpin- like structure in the membrane. Membrane protein of caveolae.
Subunit: Homooligomer. Interacts with GLIPR2, NOSTRIN, SNAP25 and STX1A. Interacts with rotavirus A NSP4. Interacts (via the N- terminus) with DPP4; the interaction is direct. Interacts with CTNNB1, CDH1 and JUP. Interacts with PACSIN2. Interacts with SLC7A9 (By similarity). Interacts with BMX and BTK. {ECO
Tissue Specificity: Expressed in muscle and lung, less so in liver, brain and kidney.
KEGG pathways: Proteoglycans in cancer
GO function: cholesterol binding (TAS); enzyme binding (IPI); nitric-oxide synthase binding (IPI); patched binding (NAS); peptidase activator activity (ISS); protein complex scaffold (TAS); receptor binding (IPI); structural molecule activity (IDA)
GO process: angiogenesis (IEA); apoptotic signaling pathway (IMP); blood coagulation (TAS); calcium ion homeostasis (ISS); calcium ion transport (ISS); caveola assembly (IMP); caveolin-mediated endocytosis (IDA); cellular calcium ion homeostasis (ISS); cellular response to hyperoxia (IMP); cellular response to starvation (IEP); cholesterol homeostasis (ISS); cholesterol transport (TAS); cytosolic calcium ion homeostasis (IDA); inactivation of MAPK activity (ISS); lactation (IEA); leukocyte migration (TAS); lipid storage (ISS); maintenance of protein location in cell (ISS); mammary gland development (ISS); mammary gland involution (ISS); MAPK cascade (IEA); membrane depolarization (ISS); negative regulation of anoikis (IMP); negative regulation of BMP signaling pathway (IDA); negative regulation of canonical Wnt signaling pathway (ISS); negative regulation of cytokine-mediated signaling pathway (IEA); negative regulation of endothelial cell proliferation (ISS); negative regulation of epithelial cell differentiation (ISS); negative regulation of JAK-STAT cascade (ISS); negative regulation of MAPK cascade (ISS); negative regulation of nitric oxide biosynthetic process (ISS); negative regulation of nitric-oxide synthase activity (IEA); negative regulation of peptidyl-serine phosphorylation (IDA); negative regulation of pinocytosis (IMP); negative regulation of protein binding (IDA); negative regulation of protein ubiquitination (IMP); negative regulation of transcription from RNA polymerase II promoter (ISS); negative regulation of tyrosine phosphorylation of Stat5 protein (IEA); nitric oxide homeostasis (ISS); nitric oxide metabolic process (TAS); positive regulation of calcium ion transport into cytosol (ISS); positive regulation of canonical Wnt signaling pathway (IMP); positive regulation of extrinsic apoptotic signaling pathway (IMP); positive regulation of intrinsic apoptotic signaling pathway (IMP); positive regulation of metalloenzyme activity (ISS); positive regulation of peptidyl-serine phosphorylation (IDA); positive regulation of vasoconstriction (ISS); protein homooligomerization (ISS); protein localization (ISS); receptor internalization involved in canonical Wnt signaling pathway (IMP); regulation of blood coagulation (IMP); regulation of fatty acid metabolic process (ISS); regulation of nitric-oxide synthase activity (TAS); regulation of peptidase activity (ISS); regulation of smooth muscle contraction (ISS); regulation of the force of heart contraction by chemical signal (IEA); response to calcium ion (ISS); response to estrogen (IDA); response to hypoxia (ISS); response to ischemia (IEA); response to progesterone (IDA); skeletal muscle tissue development (ISS); small molecule metabolic process (TAS); T cell costimulation (IDA); triglyceride metabolic process (ISS); vasculogenesis (ISS); vasoconstriction (IEA); vesicle organization (IDA); viral process (IEA)
GO component: acrosomal membrane (IEA); apical plasma membrane (IDA); basolateral plasma membrane (IDA); caveola (IDA); cell cortex (IEA); cilium (IEA); cytoplasmic vesicle (IDA); endocytic vesicle membrane (TAS); endoplasmic reticulum (IDA); endosome (IDA); focal adhesion (IDA); Golgi membrane (IDA); integral component of plasma membrane (IEA); intracellular (IDA); lipid particle (TAS); membrane raft (IDA); perinuclear region of cytoplasm (IDA); plasma membrane (IDA); protein complex (IDA)
Domains: Caveolin; Caveolin, conserved site; Caveolin_1